Regulon: rsoA regulon
Organism: Bacillus subtilis 168
Source: SubtiWiki
co-sigma factor (with SigO)
Regulator gene: regulator of sigma-O
Function: RNA polymerase sigma factor
Locus: BSU_33222

Activated targets (5):
Operon sigO-rsoA
  - sigO (BSU_33230), co-sigma factor with RsoA: sigma factor
  - rsoA (BSU_33222), co-sigma factor (with SigO): sigma factor
Operon oxdC-rsiO
  - oxdC (BSU_33240), oxalate decarboxylase: sigma factor
  - rsiO (BSU_33250), anti-Sig(SigO-RsoA): sigma factor
- yvrJ (BSU_33239), unknown: sigma factor
